Pathway figure: Metabolic network of tumor response to Mitomycin C (MMC) treatment
Paper: Metabolomic evaluation of Mitomycin C and rapamycin in a personalized treatment of pancreatic cancer. Alicia Navarrete, et al. Pharmacol Res Perspect. 2014 Dec;2(6):e00067. PMC4186447, F3

Caption: Metabolic network of tumor response to Mitomycin C (MMC) treatment. Colored metabolites were detected using GC/LC-MS and those whose concentrations were increased in response to MMC treatment are highlighted in green and those that decreased in yellow. Several carnitine and (lyso)phospholipids were detected and they are colored to represent the average direction of percentage of change. Metabolites connected by a single reaction are indicated using solid lines and those connected using a dotted line are connected in the same pathway via a range of intermediate metabolites not shown.
